ß-arrestins in gpcr desensitization
Signed pathway graph from BioCarta. Organism: Homo sapiens.

Ligand/GPCR/g-beta/g-gamma is a complex of Ligand, G-protein receptor/G-gamma/G-beta/G-alpha-S/GDP
Ligand/GPCR/g-beta/g-gamma activates or gives rise to (+) Ligand/GPCR(+)/g-beta/g-gamma
G-alpha-s/GTP is a complex of Ligand, G-protein receptor/G-gamma/G-beta/G-alpha-S/GDP
ADRBK1 activates or gives rise to (+) Ligand/GPCR(+)/g-beta/g-gamma
Ligand/GPCR(+)/Arrestin is a complex of ARRB1, Ligand/GPCR(+)/g-beta/g-gamma
g-gamma/g-beta is a complex of ARRB1, Ligand/GPCR(+)/g-beta/g-gamma
DNM1 activates or gives rise to (+) Ligand/GPCR(+)/Arrestin/AP2
Ligand/GPCR(+)/Arrestin/AP2 is a complex of Ligand/GPCR(+)/Arrestin, AP2
Ligand/GPCR(+)/Arrestin/AP2 activates or gives rise to (+) Ligand/GPCR(+)/Arrestin/AP2
ligand/GPCR(+) is a complex of Ligand/GPCR(+)/Arrestin/AP2
ligand/GPCR(+) activates or gives rise to (+) ligand/GPCR
Arrestin/AP2 is a complex of Ligand/GPCR(+)/Arrestin/AP2
G-protein Receptor activates or gives rise to (+) G-protein Receptor
G-protein Receptor promotes (+) degradation (process)
PPARA activates or gives rise to (+) ligand/GPCR
ligand/GPCR promotes (+) degradation (process)

Genes (4): ARRB1, DNM1, GRK2, PPARA